L-tryptophan biosynthesis in Escherichia coli O7:K1 (strain IAI39 / ExPEC)

Class: Amino-acid biosynthesis

Sub-pathway: L-tryptophan from chorismate
Step 5 of 5: Tryptophan synthase alpha chain, gene trpA (ECIAI39_1597), UniProt B7NVN0, EC 4.2.1.20
  (1S,2R)-1-C-(indol-3-yl)glycerol 3-phosphate + L-serine = D-glyceraldehyde 3-phosphate + L-tryptophan + H2O [RHEA:10532]
  Evidence for the pathway: by sequence model
Step 5 of 5: Tryptophan synthase beta chain, gene trpB (ECIAI39_1598), UniProt B7NVN1, EC 4.2.1.20
  (1S,2R)-1-C-(indol-3-yl)glycerol 3-phosphate + L-serine = D-glyceraldehyde 3-phosphate + L-tryptophan + H2O [RHEA:10532]
  Cofactors: pyridoxal 5'-phosphate
  Evidence for the pathway: by sequence model
